Automatic matches of the figure's words to Homo sapiens gene names (unchecked): TG, VEGFA, CDC42, MDM2, FAS, CDH1, HGF, MTOR

Caption: Possible molecular targets whereby luteolin (Lut) inhibits the invasion of cancer cells. Luteolin inhibits hypoxia-induced EMT, at least in part, by inhibiting the expression of integrin β1 and FAK. Luteolin prevents cancer cell migration by activating the modulator protein of cell division, Cdc42, which modulates PI3K/AKT activity by facilitating its degradation through the proteasomal pathway. Luteolin acts as a novel HGF/c-Met inhibitor by suppressing phosphorylation of c-Met tyrosine kinase, induced by HGF, thereby inhibiting cancer cell invasion. Because it can reduce AKT phosphorylation, luteolin mediates inhibition of mdm2, upregulating E-cadherin. Of note, downregulation of E-cadherin results in the loss of cell–cell adhesion. Luteolin could interfere in the PI3K–Akt–NF-κB–Snail pathway, thus attenuating TGF-β1-induced EMT of cancer cells. Luteolin reduces the expression of VEGF mRNA by inhibiting NF-κB transcription activity, thus inhibiting VEGF secretion. Furthermore, luteolin suppresses VEGF-A-induced phosphorylation of VEGF receptor 2 and their downstream protein kinases AKT, ERK, and mTOR, thus reducing cell viability and possibly leading to apoptosis. Cdc42, cycle 42; EMT, epithelial–mesenchymal transition; ERK, extracellular signal-regulated kinase; FAK, focal adhesion kinase; FASN, fatty acid synthesis; HGF, hepatocyte growth factor; ; mdm2, mouse double minute 2 homolog; mTOR, mammalian target of rapamycin; NF-κB, nuclear factor-κB; TGF-1, transforming growth factor-1; VEGF, vascular endothelial growth factor.
Paper: Molecular targets of luteolin in cancer. Muobarak J. Tuorkey. Eur J Cancer Prev. 2016 Jan;25(1):65-76. PMC4885545, F5
Pathway figure: Possible molecular targets whereby luteolin (Lut) inhibits the invasion of cancer cells
